Reaction: H2O + N-alpha-Cbo-D-Arg-Gly-Arg-p-nitroanilide <-> 4-Nitroaniline + N-alpha-Cbo-D-Arg-Gly-Arg (SABIO-RK)
MetaNetX Reaction: MNXR132427

Homo sapiens: coagulation factor Xa (EC 3.4.21.6), F10 (P00742). Source: Expression, purification, and inhibitory properties of human proteinase inhibitor (PMID 9402754).
  - N-alpha-Cbo-D-Arg-Gly-Arg-p-nitroanilide + H2O => 4-Nitroaniline + N-alpha-Cbo-D-Arg-Gly-Arg; rate law Michaelis-Menten; pH 7.5, 25 °C; concentration(unknown compound) 1e-10 M, kcat 297 s^-1, Km(N-alpha-Cbo-D-Arg-Gly-Arg-p-nitroanilide) 0.000145 M
Homo sapiens: coagulation factor Xa (EC 3.4.21.6), F10 (P00742), SERPINB8 (P50452). Source: Expression, purification, and inhibitory properties of human proteinase inhibitor (PMID 9402754).
  - H2O + N-alpha-Cbo-D-Arg-Gly-Arg-p-nitroanilide => 4-Nitroaniline + N-alpha-Cbo-D-Arg-Gly-Arg; inhibited by PI8; rate law Inhibition; pH 7.5, 25 °C; rate const. 7.5e+04 ± 7000 M^-1 s^-1, Ki(PI8) 2.72e-10 ± 1.3e-11 M, concentration(PI8) 8e-09 to 4e-08 M, concentration(unknown compound) 1e-10 M, concentration(N-alpha-Cbo-D-Arg-Gly-Arg-p-nitroanilide) 0.0008 M